MNXR170907: reaction in the MetaNetX namespace

Reaction: N-terminal L-glutamyl-L-glutamyl-L-glutamyl-[protein] (MNXM1090988) + acetyl-CoA (MNXM1104266) = N-terminal N-acetyl-L-glutamyl-L-glutamyl-L-glutamyl-[protein] (MNXM1090989) + CoA (MNXM727276)
Not balanced or not checked.
Compounds:
- N-terminal L-glutamyl-L-glutamyl-L-glutamyl-[protein] (MNXM1090988; rheaG:14865)
- acetyl-CoA (MNXM1104266; chebi:57288), C23H34N7O17P3S, charge -4, SMILES CC(=O)SCCNC(=O)CCNC(=O)[C@H](O)C(C)(C)COP(=O)([O-])OP(=O)([O-])OC[C@H]1O[C@@H](N2C=NC3=C2N=CN=C3N)[C@H](O)[C@@H]1OP(=O)([O-])[O-]
- N-terminal N-acetyl-L-glutamyl-L-glutamyl-L-glutamyl-[protein] (MNXM1090989; rheaG:14866)
- CoA (MNXM727276; chebi:57287), C21H32N7O16P3S, charge -4, SMILES CC(C)(COP(=O)([O-])OP(=O)([O-])OC[C@H]1O[C@@H](N2C=NC3=C2N=CN=C3N)[C@H](O)[C@@H]1OP(=O)([O-])[O-])[C@@H](O)C(=O)NCCC(=O)NCCS

The same reaction in each source database:
- Rhea 57324: N-terminal L-glutamyl-L-glutamyl-L-glutamyl-[protein] + acetyl-CoA = N-terminal N-acetyl-L-glutamyl-L-glutamyl-L-glutamyl-[protein] + CoA + H(+)
